# NCOA3
Organism: Homo sapiens

Complexes listed under this subunit:
- ESR2, NCOA3 [KEGG-MEDICUS]
- D6RDG8, NCOA3 [PDB; PDB:9hfw]
- AR, NCOA3 [PDB; PDB:3l3z, PDB:3l3x]
- MAK-ACTR-AR complex: AR, MAK, NCOA3 [CORUM; PMID 16951154]
- Slx5p/Slx8p complex: RNF10, RNF170, RNF5, NCOA3 [Compleat; PMID 17848550]